Flupirtine D-gluconate
KEGG drug D07979
Also called: Katadolon (TN)

Properties
- Formula: C15H17FN4O2. C6H12O7
- Exact mass: 500.1919
- Mol weight: 500.4748

Efficacy
- Analgesic, Antipyretic

Targets
- N-methyl-D-aspartate receptor

Pathways of the targets
- Calcium signaling pathway
- Neuroactive ligand-receptor interaction
- Glutamatergic synapse

Interactions
- Drug interaction

Class
- Neuropsychiatric agent
- DG01582  N-methyl-D-aspartate receptor antagonist
- DG01498  NMDA receptor antagonist

Classification
- Anatomical Therapeutic Chemical (ATC) classification > N NERVOUS SYSTEM > N02 ANALGESICS > N02B OTHER ANALGESICS AND ANTIPYRETICS > N02BG Other analgesics and antipyretics > N02BG07 Flupirtine
- Target-based classification of drugs > Ion channels > Glutamate-gated cation channels > Glutamate (ionotropic), NMDA > N-methyl-D-aspartate receptor > Flupirtine

Comment
- ATC code:
- Chemical group:

Cross-references
- CAS:
- 105507-11-7
- PubChem:
- LigandBox:
